GRAM domain-containing protein 4
KEGG ortholog K23554
Symbol: GRAMD4

[Functional classification]
- KEGG Orthology (KO) > Brite Hierarchies > Protein families: genetic information processing > Membrane trafficking
- Membrane trafficking > Endoplasmic reticulum (ER) - Golgi transport > Others > Others

[Genes in model organisms]
- Homo sapiens (human): GRAMD4
- Mus musculus (house mouse): Gramd4
- Caenorhabditis elegans (nematode): Y77E11A.12
- Rattus norvegicus (rat): Gramd4
- Danio rerio (zebrafish): gramd4b, gramd4a

[References]
- Stanelle J et al. A novel mitochondrial protein DIP mediates E2F1-induced apoptosis independently of p53. Cell Death Differ 12:347-57 (2005) PMID:15565177
